An enzyme

Reaction
* 5''-phosphoribostamycin + H2O = ribostamycin + phosphate

Reactions in KEGG
* 5''-Phosphoribostamycin + H2O <=> Ribostamycin + Orthophosphate (R08899)

Substrates
* 5''-phosphoribostamycin; H2O

Products
* ribostamycin; phosphate

Pathways
* Neomycin, kanamycin and gentamicin biosynthesis (map00524)
* Biosynthesis of secondary metabolites (map01110)

This enzyme is 5''-phosphoribostamycin phosphatase.
EC 3.1.3.88
Class: Hydrolases > Acting on ester bonds > Phosphoric-monoester hydrolases
Systematic name: 5''-phosphoribostamycin phosphohydrolase
Also called: btrP (gene name); neoI (gene name)

Comment
* Involved in the biosynthetic pathways of several clinically important aminocyclitol antibiotics, including ribostamycin, neomycin and butirosin. No metal is required for activity.

Orthologs
* 5''-phosphoribostamycin phosphatase (btrP, neoI, K13555)

History
* EC 3.1.3.88 created 2012

References
* Kudo F et al. Unique O-ribosylation in the biosynthesis of butirosin. Bioorg Med Chem 15:4360-8 (2007) PMID:17482823
